Rodrigues2019 - A mathematical model for chemoimmunotherapy of chronic lymphocytic leukemia (BioModels BIOMD0000000879)

Organism: Homo sapiens
Publication: doi:10.1016/j.amc.2018.12.008, doi:10.1080/10273660108833067
Annotated as: NCIT:C15262, NCIT:C3163, NCIT:C15632

THis is a simple ordinary differential equation model describing chemoimmunotherapy of chronic lymphocytic leukemia, including descriptions of the combinatorial effects of chemotherapy and adoptive cellular immunotherapy.
Publication: A mathematical model for chemoimmunotherapy of chronic lymphocytic leukemia | Rodrigues, D.S., Mancera, P.F.A., Carvalho, T., Gonçalves, L.F. | Applied Mathematics and Computation , 5/ 2019 , Volume 349 , pages: 118-133 , DOI: 10.1016/j.amc.2018.12.008 | UNIFAL-MG, Instituto de Ciências Exatas, Alfenas, MG, Brazil | Immunotherapy is currently regarded as the most promising treatment to fight against cancer. This is particularly true in the treatment of chronic lymphocytic leukemia, an indolent neoplastic disease of B-lymphocytes which eventually causes the immune system's failure. In this and other areas of cancer research, mathematical modeling is pointed out as a prominent tool to analyze theoretical and practical issues. Its lack in studies of chemoimmunotherapy of chronic lymphocytic leukemia is what motivated us to come up with a simple ordinary differential equation model. It is based on ideas of de Pillis and Radunskaya and on standard pharmacokinetics-pharmacodynamics assumptions. In order to check the positivity of the state variables, we first establish an invariant region where these time-dependent variables remain positive. Afterwards, the action of the immune system, as well as the chemoimmunotherapeutic role in promoting cancer cure are investigated by means of numerical simulations and the classical linear stability analysis. The role of adoptive cellular immunotherapy is also addressed. Our overall conclusion is that chemoimmunotherapeutic protocols can be effective in treating chronic lymphocytic leukemia provided that chemotherapy is not a limiting factor to the immunotherapy efficacy.

Compartments: compartment (size 1) NCIT:C94498

Species
- N: initial 2e+10; NCIT:C25553
- I: initial 5e+07; NCIT:C12535
- Q: initial 0; CHEBI:4027

Reactions
1. Cancer_Growth: (nothing) => N
   rate = compartment * Function_for_Cancer_Growth(r, N, k)
   NCIT:C36294
2. Cancer_Death_Immune: N => (nothing)
   modifier: I (raises the rate)
   rate = compartment * Function_for_Cancer_Death_Immune(c_1, N, I)
   GO:0001913
3. Cancer_Death_Chemotherapy: N => (nothing)
   modifier: Q (raises the rate)
   rate = compartment * Function_for_Cancer_Death_Chemotherapy(mu, N, Q, a)
   GO:0008219
4. Immune_Growth_Constant: (nothing) => I
   rate = compartment * Constant_flux__irreversible(s_0)
   NCIT:C18081
5. Immune_Death_Natural: I => (nothing)
   rate = compartment * d * I
   GO:0008219
6. Immune_Growth_Cancer_Stimulation: (nothing) => I
   modifier: N
   rate = compartment * Function_for_Immune_Growth_Cancer_Stimulation(rho, N, I, gamma)
   GO:0006955
7. Immune_Death_Cancer: I => (nothing)
   modifier: N (raises the rate)
   rate = compartment * Function_for_Immune_Death_Cancer(c_2, N, I)
   GO:0001906
8. Immune_Death_Chemotherapy: I => (nothing)
   modifier: Q (raises the rate)
   rate = compartment * Function_for_Immune_Death_Chemotherapy(delta, I, Q, b)
   GO:0008219
9. Chemotherapy_Decay: Q => (nothing)
   rate = compartment * lambda * Q
10. Immune_Immunotherapy: (nothing) => I
   rate = compartment * Constant_flux__irreversible(Immunotherapy_Input)
   NCIT:C15262
11. Chemotherapy: (nothing) => Q
   rate = compartment * Constant_flux__irreversible(Chemotherapy_Input)
   NCIT:C15632

Rules and equations
- Infusion_Duration = 1 / 8
- Infusion_Rate = Infusion_Dose / Infusion_Duration
- Chemotherapy_Input = {Infusion_Rate if time <= Infusion_Duration; otherwise {Infusion_Rate if time >= 21 and time <= 21 + Infusion_Duration; otherwise {Infusion_Rate if time >= 42 and time <= 42 + Infusion_Duration; otherwise {Infusion_Rate if time >= 63 and time <= 63 + Infusion_Duration; otherwise {Infusion_Rate if time >= 84 and time <= 84 + Infusion_Duration; otherwise {Infusion_Rate if time >= 105 and time <= 105 + Infusion_Duration; otherwise {Infusion_Rate if time >= 126 and time <= 126 + Infusion_Duration; otherwise 0}}}}}}}

Functions
- Constant_flux__irreversible(v) = v
- Function_for_Cancer_Death_Immune(c_1, N, I) = c_1 * N * I
- Function_for_Immune_Death_Cancer(c_2, N, I) = c_2 * N * I
- Function_for_Immune_Growth_Cancer_Stimulation(rho, N, I, gamma) = rho * N * I / (gamma + N)
- Function_for_Immune_Death_Chemotherapy(delta, I, Q, b) = delta * I * Q / (b + Q)
- Function_for_Cancer_Growth(r, N, k) = r * N * (1 - N / k)
- Function_for_Cancer_Death_Chemotherapy(mu, N, Q, a) = mu * N * Q / (a + Q)

Parameters
r = 0.01; k = 1e+12; c_1 = 5e-11; c_2 = 1e-13; s_0 = 700000; d = 0.001; rho = 1e-12; gamma = 100; mu = 8; delta = 10000; a = 2000; b = 5e+06
lambda = 4.16; Immunotherapy_Input = 0; Infusion_Dose = 1080